MNXR183184: 1-(beta-D-ribofuranosyl)-1,4-dihydronicotinamide:quinone oxidoreductase

Reaction: beta-nicotinamide D-riboside + a quinol = C15602 + 1-(beta-D-ribofuranosyl)-1,4-dihydronicotinamide
Not balanced or not checked.
Compounds:
- beta-nicotinamide D-riboside (MNXM1101283; chebi:15927), C11H15N2O5, charge 1, SMILES NC(=O)C1=C[N+]([C@@H]2O[C@H](CO)[C@@H](O)[C@H]2O)=CC=C1
- a quinol (MNXM4100; metacycM:Reduced-Quinones), C6H2O2*4, charge 0, SMILES [*]C1=C([*])C(O)=C([*])C([*])=C1O
- C15602 (MNXM496895; seedM:cpd19168)
- 1-(beta-D-ribofuranosyl)-1,4-dihydronicotinamide (MNXM6592; chebi:55458), C11H16N2O5, charge 0, SMILES NC(=O)C1=CN([C@@H]2O[C@H](CO)[C@@H](O)[C@H]2O)C=CC1

The same reaction in each source database:
- ModelSEED rxn39807 (1-(beta-D-ribofuranosyl)-1,4-dihydronicotinamide:quinone oxidoreductase): Reduced nicotinamide riboside + C15602 = N-Ribosylnicotinamide + p-Hydroquinone
